GNAT3 (Homo sapiens): relations recorded in Comparative Toxicogenomics Database
Pathway Commons computed the links between genes from records about chemicals. Many just mean that two genes share a chemical or a treatment in the cited papers.

GNAT3 changes the state of GCG [PMID 11564718, 12540594, 12810581, 14719035, 15619630, 16219666 and 6 more].
GNAT3 is affected by N-methyl-4-phenylpyridinium [PMID 24810058]; rotenone [PMID 29955902]; sodium arsenite [PMID 25879800].